Ligand: PSAP
Organism: Homo sapiens
Protein name: Prosaposin

Receptors in cell-cell communication lists:
1. GPR37 (Prosaposin receptor GPR37): listed by Baccin 2019 (via LIANA), CellChatDB (via LIANA), CellChatDB v2, CellPhoneDB (via LIANA), CellPhoneDB v5, CellTalkDB, Cellinker (via LIANA), ConnectomeDB2025, EMBRACE (via LIANA), Guide to Pharmacology (via LIANA), ICELLNET v2, LIANA consensus, LRdb, NicheNet v1, NicheNet v2, OmniPath ligrecextra, Ramilowski 2015, connectomeDB2020, iTALK; PSAP signalling; secreted signaling; Signaling by Prosaposin; ligand-receptor; secreted ligand; literature supported; stimulation; PMID 23690594
2. GPR37L1 (G protein-coupled receptor 37-like 1): listed by Baccin 2019 (via LIANA), CellChatDB (via LIANA), CellChatDB v2, CellPhoneDB (via LIANA), CellPhoneDB v5, CellTalkDB, Cellinker (via LIANA), ConnectomeDB2025, EMBRACE (via LIANA), Guide to Pharmacology (via LIANA), ICELLNET v2, LIANA consensus, LRdb, NicheNet v1, NicheNet v2, OmniPath ligrecextra, Ramilowski 2015, connectomeDB2020, iTALK; PSAP signalling; secreted signaling; Signaling by Prosaposin; ligand-receptor; secreted ligand; literature supported; stimulation; PMID 23690594
3. LRP1 (Prolow-density lipoprotein receptor-related protein 1): listed by Baccin 2019 (via LIANA), CellTalkDB, Cellinker (via LIANA), ConnectomeDB2025, EMBRACE (via LIANA), LIANA consensus, LRdb, NicheNet v1, NicheNet v2, OmniPath ligrecextra, Ramilowski 2015, Raredon 2019, connectomeDB2020, iTALK; secreted ligand; inferred from the human pair; literature supported; stimulation; Intracellular trafficking; PMID 9707421
4. CD1B (T-cell surface glycoprotein CD1b): listed by CellTalkDB, Cellinker (via LIANA), LIANA consensus, LRdb, NicheNet v2, OmniPath ligrecextra, Ramilowski 2015, connectomeDB2020, iTALK; secreted ligand; literature supported; PMID 14716313
5. CELSR1 (Cadherin EGF LAG seven-pass G-type receptor 1): listed by Baccin 2019 (via LIANA), Cellinker (via LIANA), EMBRACE (via LIANA), LIANA consensus, LRdb, NicheNet v2, OmniPath ligrecextra, Ramilowski 2015, iTALK; literature supported; PMID 16169070, 16713569
6. SORT1 (Sortilin): listed by CellTalkDB, EMBRACE (via LIANA), LIANA consensus, LRdb, NicheNet v1, NicheNet v2, OmniPath ligrecextra, Ramilowski 2015, iTALK; putative; predicted; PMID 32196115
7. AR (Androgen receptor): listed by CellTalkDB, LIANA consensus; PMID 26341737
8. A0A6I8PL36: listed by OmniPath ligrecextra; PMID 16169070
9. ERBB2 (Receptor tyrosine-protein kinase erbB-2): listed by NicheNet v1; predicted
10. M6PR (Cation-dependent mannose-6-phosphate receptor): listed by ConnectomeDB2025; inferred from the human pair; PMID 9707421
11. MRC1 (Macrophage mannose receptor 1): listed by ConnectomeDB2025; inferred from the human pair; PMID 9707421